Pathway: phenylpropanoid biosynthesis
Organism: Pinus radiata (Monterey pine) (Pinus insignis)

Class: Aromatic compound metabolism

Member: Probable cinnamyl alcohol dehydrogenase, gene CAD, UniProt Q40976, EC 1.1.1.195
  (E)-cinnamaldehyde + NADPH + H(+) => (E)-cinnamyl alcohol + NADP(+) [RHEA:10392]
  (E)-coniferaldehyde + NADPH + H(+) => (E)-coniferol + NADP(+) [RHEA:22444]
  (E)-sinapaldehyde + NADPH + H(+) => (E)-sinapyl alcohol + NADP(+) [RHEA:45704]
  (E)-4-coumaraldehyde + NADPH + H(+) => (E)-4-coumaroyl alcohol + NADP(+) [RHEA:45724]
  (E)-caffeyl aldehyde + NADPH + H(+) => (E)-caffeyl alcohol + NADP(+) [RHEA:45728]
  Cofactors: Zn(2+)
  Evidence for the pathway: by similarity
